iMM1415: D-alanine metabolism
Organism: Mus musculus
3 reactions and 3 genes.

- D-Alanine [cytosol] => D-Alanine [peroxisome/glyoxysome]. D-Alanine transport to perixosome, no gene assigned.
- D-Alanine + H2O + O2 => Hydrogen peroxide + Ammonium + Pyruvate in the peroxisome/glyoxysome. D-Alanine Oxidase (x) (EC 1.4.3.19, 1.4.3.3), encoded by Dao.
- H+ [cytosol] + Pyruvate [cytosol] <=> H+ [peroxisome/glyoxysome] + Pyruvate [peroxisome/glyoxysome]. Pyruvate peroxisomal transport via proton symport, encoded by Slc16a1 or Slc16a7.

Genes: Dao, Slc16a1, Slc16a7